Reaction class: C1a-C2a:*-*:C1b-C2b; C1b-C2b:*-*:C1a+C2y-C2a+C2y
KEGG reaction class RC01618 (atom-type changes at the reaction centre, the different atoms and the matched atoms)

[Substrate-product pairs]
- (3Z)-Phycocyanobilin / (3Z)-Phytochromobilin
- I-Urobilinogen / D-Urobilinogen

[Reactions]
- (3Z)-Phycocyanobilin + Acceptor <=> (3Z)-Phytochromobilin + Reduced acceptor + 2 H+ (R05040)
- D-Urobilinogen + 2 H+ <=> I-Urobilinogen (R06256)

[Pathways]
- Porphyrin metabolism (rn00860)
